Mitochondrial translation optimization 1 homolog (S. cerevisiae) (gene MTO1, UniProt Q1JQB6, BMDBP02111)

Organism: Bos taurus
Type: enzyme
General function: Cell cycle control, cell division, chromosome partitioning

Associated metabolites
FAD